serinol biosynthesis (MetaCyc pathway; reactions matched in BKMS-react)

1. serinol phosphate + pyruvate = glycerone phosphate + L-alanine
   enzyme:  (EC 2.6.1.M7)
   note: natural substrates
   ids: MetaCyc RXN-11305
2. serinol phosphate + H2O = serinol + phosphate
   enzyme:  (EC 3.1.3)
   note: natural substrates
   ids: MetaCyc RXN-11306
Gene names in square brackets are Swiss-Prot proteins with that EC number.